Organism: Homo sapiens
Assembly: Heterodimer

Components:
1. JUND (Transcription factor JunD, UniProt P17535), 1 copy
2. BATF (Basic leucine zipper transcriptional factor ATF-like, UniProt Q16520), 1 copy

Evidence: physical interaction evidence used in manual assertion (ECO:0000353); intact:EBI-10891973
References: PMID 20102225, PMID 28186491, PMID 23661758

Complex: bZIP transcription factor complex, BATF-JUND
Complex Portal accession: CPX-7013
Also called: JUND-BATF transcription factor complex

Transcription factor complex which binds to a specific DNA consensus sequence to regulate transcription. The DNA recognition sequence depends on the composition of the bZIP dimer with the complex either binding to the preferred region of one of the partners or to a novel bZIP cognate site.

Properties: Dimerization is mediated by the basic leucine-zipper (bZIP) 60-80 amino acid domain, consisting of a highly conserved DNA binding basic region and a more diversified leucine zipper dimerization region. The latter domain adopts an alpha helical structure where leucine, or leucine-like, side chains line up on the same side of the helix and interact with the alpha helix of the leucine zipper of the other family member to enable dimer formation. DNA binding specificity appears to be linked to low-affinity binding sites which guide transcription factors to their cognate target sites.

Gene Ontology: regulation of transcription by RNA polymerase II (GO:0006357); nucleus (GO:0005634); RNA polymerase II transcription regulatory region sequence-specific DNA binding (GO:0000977); DNA-binding transcription factor activity, RNA polymerase II-specific (GO:0000981); RNA polymerase II transcription regulator complex (GO:0090575)